trans-Dodec-2-enoyl-[acp]
KEGG compound C05758
Also called: trans-Dodec-2-enoyl-[acyl-carrier protein]; (2E)-Dodecenoyl-[acp]

Properties
* Formula: C12H21OSR

Reactions
* Dodecanoyl-[acyl-carrier protein] + NAD+ <=> trans-Dodec-2-enoyl-[acp] + NADH + H+ (R04724, EC 1.3.1.9, 2.3.1.-)
* Dodecanoyl-[acyl-carrier protein] + NADP+ <=> trans-Dodec-2-enoyl-[acp] + NADPH + H+ (R04725, EC 1.3.1.10, 1.3.1.104)
* (3R)-3-Hydroxydodecanoyl-[acyl-carrier protein] <=> trans-Dodec-2-enoyl-[acp] + H2O (R04965, EC 2.3.1.85, 2.3.1.86)

Pathways
* Fatty acid biosynthesis (map00061)
* Metabolic pathways (map01100)
* Fatty acid metabolism (map01212)

Modules
* Fatty acid biosynthesis, elongation (M00083)

Classification
* Lipids > FA  Fatty acyls > FA07 Fatty esters > FA0706 Fatty acyl ACPs

Comment
* Generic compound in reaction hierarchy

Cross-references
* PubChem: 8053
* LIPIDMAPS: LMFA07060016
